Disconnected in Methanothermobacter marburgensis str. Marburg
Subsystem of Casini2022 - Methanothermobacter marburgensis Marburg (BioModels MODEL2211290003), a genome-scale metabolic model of Methanothermobacter marburgensis str. Marburg. It holds 1 reaction and 1 gene.

1. PGP: Phosphoglycolate phosphatase (PGLYCP), EC 3.1.3.18
   2-Phosphoglycolate + H2O <=> Glycolate, Glycolic acid, Hydroxyacetic acid + Phosphate  (cytosol)
   Genes: ISG34_07220